A KEGG ortholog group

[Functional classification]
KEGG Orthology (KO) > Brite Hierarchies > Protein families: genetic information processing > Transcription factors
Transcription factors > Eukaryotic type > Basic helix-loop-helix (bHLH) > Tal/Twist/Atonal/Hen, Atonal

This ortholog is class B basic helix-loop-helix protein 1/6/7.
KEGG ortholog K09085
Symbol: BHLHB1_6_7

[Genes in model organisms]
Homo sapiens (human): OLIG2, OLIG1, OLIG3
Mus musculus (house mouse): Olig2, Olig1, Olig3
Rattus norvegicus (rat): Olig3, Olig2, Olig1
Danio rerio (zebrafish): olig1, olig4, olig2, olig3

[References]
Takebayashi H et al. Dynamic expression of basic helix-loop-helix Olig family members: implication of Olig2 in neuron and oligodendrocyte differentiation and identification of a new member, Olig3. Mech Dev 99:143-8 (2000) doi:10.1016/s0925-4773(00)00466-4
